An enzyme

Name of this enzyme: Transferred to 3.4.14.1
EC 3.4.4.9
Class: Hydrolases > Acting on peptide bonds (peptidases) > Peptidyl peptide hydrolases (deleted sub-subclass)

## Comment
Transferred entry: cathepsin C. Now EC 3.4.14.1, dipeptidyl-peptidase I

## History
EC 3.4.4.9 created 1961, deleted 1972
